MNXR146188: Puromycin efflux via ABC system

Reaction: H(+) (MNXM1) [side 1] + ADP (MNXM40333) [side 1] + puromycin (MNXM733828) [side 2] + phosphate (MNXM9) [side 1] = ATP (MNXM3) [side 1] + puromycin (MNXM733828) [side 1] + H2O (WATER) [side 1]
Mass and charge balanced. Transport between compartments.
Compounds:
- H(+) (MNXM1; mnx:PROTON), H, charge 1, SMILES [H+]
- ADP (MNXM40333; chebi:456216), C10H12N5O10P2, charge -3, SMILES NC1=NC=NC2=C1N=CN2[C@@H]1O[C@H](COP(=O)([O-])OP(=O)([O-])[O-])[C@@H](O)[C@H]1O
- puromycin (MNXM733828; chebi:60255), C22H30N7O5, charge 1, SMILES COC1=CC=C(C[C@H]([NH3+])C(=O)N[C@H]2[C@@H](O)[C@H](N3C=NC4=C3N=CN=C4N(C)C)O[C@@H]2CO)C=C1
- phosphate (MNXM9; chebi:43474), HO4P, charge -2, SMILES [H]OP(=O)([O-])[O-]
- ATP (MNXM3; chebi:30616), C10H12N5O13P3, charge -4, SMILES NC1=NC=NC2=C1N=CN2[C@@H]1O[C@H](COP(=O)([O-])OP(=O)([O-])OP(=O)([O-])[O-])[C@@H](O)[C@H]1O
- H2O (WATER; mnx:WATER), H2O, charge 0, SMILES [H]O[H]
EC numbers: 3.6.3.44 (Transferred entry: 7.6.2.2)

The same reaction in each source database:
- BiGG PURabc1 (Puromycin efflux via ABC system): ADP C10H12N5O10P2 [cytosol] + H+ [cytosol] + Phosphate [cytosol] + Puromycin C22H30N7O5 [extracellular] = ATP C10H12N5O13P3 [cytosol] + H2O H2O [cytosol] + Puromycin C22H30N7O5 [cytosol]
- ModelSEED rxn05641 (xenobiotic-transporting ATPase; 3.6.3.44-RXN.ce.metaexp.PUROMYCIN_PUROMYCIN; ATP phosphohydrolase (steroid-exporting); ATP phosphohydrolase (xenobiotic-exporting); MDR protein; P-glycoprotein; PDR protein; Puromycin efflux via ABC system; multidrug-resistance protein; pleiotropic-drug-resistance protein; steroid-transporting ATPase): H2O [inside] + ATP [inside] + Puromycin [inside] = ADP [inside] + Phosphate [inside] + H+ [inside] + Puromycin [outside]
